Reaction: Heptanol + N,N-Dimethyl-4-nitrosoaniline <-> Heptanal + 4-(Hydroxylamino)-N,N-dimethylaniline (SABIO-RK)

Rhodococcus erythropolis: NDMA-dependent alcohol dehydrogenase (EC 1.1.99.36), P81747. Source: Nicotinoprotein (NADH-containing) alcohol dehydrogenase from Rhodococcus erythropolis DSM 1069: an efficient catalyst for coenzyme-independent oxidation of a broad spectrum of alcohols and the interconversion of alcohols and aldehydes (PMID 10784035).
  Heptanol + N,N-Dimethyl-4-nitrosoaniline => 4-(Hydroxylamino)-N,N-dimethylaniline + Heptanal; rate law Allosteric feedback inhibition; pH 7, 20 °C; Vmax/Km(Heptanol) 4.087e+04 s^-1 g^-1, concentration(Heptanol) 1e-06 to 0.2 M, Km(Heptanol) 1.1e-06 M, Ki(Heptanol) 4.2e-05 M, Vmax 4.5e-05 mol s^-1 g^-1